Relations of Homo sapiens HSD17B11 in Comparative Toxicogenomics Database, through Pathway Commons
Pathway Commons computed the links between genes from records about chemicals. Many just mean that two genes share a chemical or a treatment in the cited papers.

HSD17B11 has its state changed by AQP7 [PMID 11972053, 32406909]; AQP9 [PMID 11972053, 19341753, 32406909]; AS3MT [PMID 28537708, 32406909]; CTSL [PMID 23968587, 32406909]; GSTO1 [PMID 16930657, 32406909]; PNP [PMID 12928150, 19248796, 32406909]; SLCO1B1 [PMID 16479312, 32406909].
HSD17B11 is affected by 17beta-estradiol [PMID 21185374, 23019147, 31614463, 32145629]; 17beta-hydroxy-5alpha-androstan-3-one [PMID 29581250]; 2,3,7,8-tetrachlorodibenzodioxine [PMID 21632981, 33387578]; 2-methylcholine [PMID 21179406]; FR900359 [PMID 37730182]; N(alpha)-methyl-L-tryptophan [PMID 31054353]; N,N-diethyl-m-toluamide [PMID 27091632]; all-trans-retinoic acid [PMID 23724009]; arsenite(3-) [PMID 32406909]; azoxystrobin [PMID 33512557]; benzo[a]pyrene [PMID 32234424]; butanal [PMID 30002397]; calcitriol [PMID 21592394]; cisplatin [PMID 21858171]; copper(II) sulfate [PMID 19549813]; cyclosporin A [PMID 19770486, 20106945, 25562108, 27989131]; deguelin [PMID 33512557]; dicrotophos [PMID 28302478]; doxorubicin [PMID 29803840]; fipronil [PMID 27091632]; heptanal [PMID 30002397]; hexanal [PMID 30002397]; hydrogen peroxide [PMID 20044591, 21179406]; ivermectin [PMID 32959892]; menadione [PMID 20044591].
HSD17B11 is affected by nonanal [PMID 30002397]; octanal [PMID 30002397]; ozone [PMID 35430440]; paracetamol [PMID 21420995, 22230336, 29067470, 29246445]; paraquat [PMID 35182771]; pentanal [PMID 30002397]; piroxicam [PMID 21858171]; potassium dichromate [PMID 23718831]; progesterone [PMID 18070364, 19690047, 20864642]; propanal [PMID 30002397]; raloxifene hydrochloride [PMID 21185374]; rotenone [PMID 33512557]; sodium arsenite [PMID 33939924, 34032870]; sunitinib [PMID 31533062]; tert-butyl hydroperoxide [PMID 15336504]; testosterone [PMID 21592394]; urethane [PMID 28818685]; valproic acid [PMID 23179753, 24535564, 27188386].
HSD17B11 is in a complex with CAPRIN1; G3BP1.